Organism: Homo sapiens

Complexes listed under this subunit:
[this subunit] x2 [PDB; PDB:5olm]
[this subunit] x2, UBE2W x2 [PDB; PDB:8a58]

Subunit: TRIM21